MRPL19: innate immunity interactions
Curated in InnateDB. Organism: Homo sapiens.

- APP physically associates with MRPL19 (physical association). protein array, PMID 21832049